Transport of heme synthesis intermediates and heme in metazoans
Iron and Porphyrin Trafficking in Heme Biogenesis. Iman J. Schultz, et al. J Biol Chem. 2010 Aug 27;285(35):26753-26759. PMC2930673, F2

Transport of heme synthesis intermediates and heme in metazoans. A, heme is synthesized via a conserved eight-step pathway involving both mitochondrial and cytoplasmic enzymes. The intermediates ALA, CPgenIII, and PPIX and the substrate glycine need to be transported across mitochondrial membranes for the subsequent reactions. The solute carrier protein SLC25A38 may be involved in translocating glycine into mitochondria. The ATP-binding cassette transporter ABCB6 and the peripheral benzodiazepine receptor (PBR) were proposed to facilitate the import of CPgenIII into the mitochondria, whereas the 2-oxoglutarate carrier (OGC) and the adenine nucleotide translocator (ANT) may play a role in PPIX transport. The mechanisms for the export of ALA and the shuttling of heme precursors among the cytosolic enzymes are unknown. ALAS, aminolevulinic acid synthase; CPOX, coproporphyrinogen oxidase. B, the last step of heme biosynthesis occurs in the mitochondrial matrix. The nascent heme moiety must be translocated across membranes to multiple subcellular compartments where target hemoproteins reside. Heme can also be exported out of the cell or imported into the cell. The cell-surface FLVCR and the ABC transporter ABCG2 have been implicated in heme export in erythroid cells, whereas HRG-1 was identified as a heme importer. The question marks represent the presumptive heme trafficking pathways that are currently unclear. COX, cytochrome c oxidase; Cytb5, cytochrome b5.

Automatic matches of the figure's words to Homo sapiens gene names (unchecked): SLC25A38, ABCB6, CPOX, PPOX, FECH, ABCG2, BACH1
